Mtch1
Organism: Mus musculus
Protein name: Mitochondrial carrier homolog 1

Receptors in cell-cell communication lists:
Celsr1 (Cadherin EGF LAG seven-pass G-type receptor 1): listed by Cain 2020, Ding 2016
Gpr37 (Prosaposin receptor GPR37): listed by Cain 2020, Ding 2016
Gpr37l1 (G protein-coupled receptor 37-like 1): listed by Cain 2020, Ding 2016
Ghr (Growth hormone receptor): listed by Ding 2016
Lrp1 (Prolow-density lipoprotein receptor-related protein 1): listed by Cain 2020
Sort1 (Sortilin): listed by Cain 2020